Pathway figure: Hepatic Dendritic Cells responses in immune tolerance and in hepatic inflammation
Paper: Hepatic Dendritic Cells in the Development and Progression of Metabolic Steatohepatitis. Nahum Méndez-Sánchez, et al. Front Immunol. 2021;12:641240. PMC8021782, F1

Caption: Hepatic Dendritic Cells responses in immune tolerance and in hepatic inflammation. (A) Immune Tolerance: CD11c+cDC immature HDCs contribute to immune tolerance secreting IL10, TGFB, limiting T cell expansion and provoking their deletion, reducing the expression of TLR. DCs also contribute to the slot of apoptotic debris. (B) Hepatic Inflammation: Mature HDCs (cDC2) provokes a pro-inflammatory environment, recruiting macrophages into the liver. The hepatocytes also contribute to the inflammation secreting HMGB1, PGE2, NRLP3, and activating NFkB pathway. Activation of the inflammasone NLRP3 cause hepatocyte death with the consequent secretion of DAMPS, triggering KCs death. Neutrophils activate Kupffer and endothelial cells upregulating ICAM1 and VCAM1. The complement cascade is also activated contributing to inflammation.
